Glycine biosynthesis in Ruminiclostridium cellulolyticum (strain ATCC 35319 / DSM 5812 / JCM 6584 / H10) (Clostridium cellulolyticum)

Class: Amino-acid biosynthesis

Sub-pathway: glycine from L-serine
Step 1 of 1: Serine hydroxymethyltransferase, gene glyA (Ccel_1680), UniProt B8I2N8, EC 2.1.2.1
  (6R)-5,10-methylene-5,6,7,8-tetrahydrofolate + glycine + H2O = (6S)-5,6,7,8-tetrahydrofolate + L-serine [RHEA:15481]
  Cofactors: pyridoxal 5'-phosphate
  Location: Cytoplasm
  Evidence for the pathway: by sequence model
